Organism: Homo sapiens

Ligands in cell-cell communication lists:
- NTN1 (Netrin-1): listed by Baccin 2019 (via LIANA), CellTalkDB, ConnectomeDB2025, EMBRACE (via LIANA), LIANA consensus, LRdb, NicheNet v2, OmniPath ligrecextra, Ramilowski 2015, connectomeDB2020, iTALK; secreted ligand; inferred from the human pair; literature supported; PMID 9126742, 21673655
- FLRT1 (Leucine-rich repeat transmembrane protein FLRT1): listed by CellChatDB v2, Cellinker (via LIANA), ConnectomeDB2025, NicheNet v2; UNC5 signalling; cell-cell contact; inferred from the human pair; PMID 27091502, 26633812
- FLRT2 (Leucine-rich repeat transmembrane protein FLRT2): listed by CellChatDB v2, Cellinker (via LIANA), ConnectomeDB2025, NicheNet v2; UNC5 signalling; cell-cell contact; inferred from the human pair; PMID 27091502, 21673655, 26633812
- FLRT3 (Leucine-rich repeat transmembrane protein FLRT3): listed by CellChatDB v2, Cellinker (via LIANA), ConnectomeDB2025, NicheNet v2; UNC5 signalling; cell-cell contact; inferred from the human pair; PMID 27091502, 21673655, 26633812
- GPC3 (Glypican-3): listed by Cellinker (via LIANA), LIANA consensus, NicheNet v2
- NTN4 (Netrin-4): listed by CellChatDB v2, CellPhoneDB v5, OmniPath ligrecextra; Netrin signalling; cell-cell contact; Signaling by Netrin; ligand-receptor
- LRRC4B (Leucine-rich repeat-containing protein 4B): listed by Cellinker (via LIANA), NicheNet v2
- MPIG6B (Megakaryocyte and platelet inhibitory receptor G6b): listed by Cellinker (via LIANA), NicheNet v2
- SELL (L-selectin): listed by Cellinker (via LIANA), NicheNet v2
- SEMA7A (Semaphorin-7A): listed by Cellinker (via LIANA), NicheNet v2
- SIGLEC15 (Sialic acid-binding Ig-like lectin 15): listed by Cellinker (via LIANA), NicheNet v2
- TYRO3 (Tyrosine-protein kinase receptor TYRO3): listed by Cellinker (via LIANA)

Receptor: UNC5D
Protein name: Netrin receptor UNC5D